Organism: Pasteurella multocida (strain Pm70)

Member: Pyridoxal 5'-phosphate synthase subunit PdxS, gene pdxS (PM1232), UniProt Q9CLJ6, EC 4.3.3.6
  aldehydo-D-ribose 5-phosphate + D-glyceraldehyde 3-phosphate + L-glutamine = pyridoxal 5'-phosphate + L-glutamate + phosphate + 3 H2O + H(+) [RHEA:31507]
  Evidence for the pathway: by sequence model
Member: Pyridoxal 5'-phosphate synthase subunit PdxT, gene pdxT (PM1233), UniProt Q9CLJ5, EC 4.3.3.6, 3.5.1.2
  aldehydo-D-ribose 5-phosphate + D-glyceraldehyde 3-phosphate + L-glutamine = pyridoxal 5'-phosphate + L-glutamate + phosphate + 3 H2O + H(+) [RHEA:31507]
  L-glutamine + H2O = L-glutamate + NH4(+) [RHEA:15889]
  Function: Catalyzes the hydrolysis of glutamine to glutamate and ammonia as part of the biosynthesis of pyridoxal 5'-phosphate. The resulting ammonia molecule is channeled to the active site of PdxS.
  Evidence for the pathway: by sequence model

Pathway: pyridoxal 5'-phosphate biosynthesis (cofactor biosynthesis) in Pasteurella multocida (strain Pm70).
